Reaction: TG(18:1(11Z)/18:1(9Z)/18:1(11Z)) + 1-hexadecanoyl-sn-glycerol 3-phosphate = 1,2-Diacyl-sn-glycerol (1-(11Z)-octadecenoyl,2-(9Z)-octadecenoyl, 18:1(11Z)/18:1(9Z)) + 1-hexadecanoyl,2-(11Z)-octadecenoyl-sn-glycerol 3-phosphate
Not balanced or not checked.
Compounds:
- TG(18:1(11Z)/18:1(9Z)/18:1(11Z)) (MNXM135915; chebi:171445), C57H104O6, charge 0, SMILES CCCCCC/C=C\CCCCCCCCCC(=O)OCC(COC(=O)CCCCCCCCC/C=C\CCCCCC)OC(=O)CCCCCCC/C=C\CCCCCCCC
- 1-hexadecanoyl-sn-glycerol 3-phosphate (MNXM732966; seedM:cpd15327)
- 1,2-Diacyl-sn-glycerol (1-(11Z)-octadecenoyl,2-(9Z)-octadecenoyl, 18:1(11Z)/18:1(9Z)) (MNXM145566; biggM:12dgr18111Z1819Z)
- 1-hexadecanoyl,2-(11Z)-octadecenoyl-sn-glycerol 3-phosphate (MNXM145834; biggM:pa16018111Z)

The same reaction in each source database:
- ModelSEED: 1,2-Diacyl-sn-glycerol (1-(11Z)-octadecenoyl,2-(9Z)-octadecenoyl, 18:1(11Z)/18:1(9Z)) + 1-hexadecanoyl,2-(11Z)-octadecenoyl-sn-glycerol 3-phosphate = 1-hexadecanoyl-sn-glycerol 3-phosphate + Triacylglycerol (18:1(11Z)/18:1(9Z)/18:1(11Z))

Names: phospholipid: diacylglycerol acyltransferase (18:1(11Z)); R_PLDAGAT18111Z1819Z18111Z1

Source identifiers: ModelSEED rxn35059
MetaNetX MNXR180817
